Organism: Arabidopsis thaliana
Source: PlantGSEA

Genes (141):
4CL3, ACR7, ACS1, ACS8, ADH1, AGL83, ARI12, AT1G03820, AT1G05650, AT1G05670, AT1G05740, AT1G08440, AT1G14390, AT1G14460, AT1G14500, AT1G20750, AT1G21510, AT1G23300, AT1G29430, AT1G29450, AT1G29460, AT1G29500, AT1G29580, AT1G29630, AT1G29680,
AT1G30060, AT1G33100, AT1G33220, AT1G34570, AT1G48400, AT1G50390, AT1G52110, AT1G63350, AT1G63410, AT1G63490, AT1G63550, AT1G63580, AT1G66320, AT1G66360, AT1G68360, AT2G23060, AT2G28490, AT2G32870, AT2G34990, AT2G38160, AT3G19850, AT3G20150, AT3G22770, AT3G50800, AT3G51410,
AT3G57020, AT3G58300, AT4G09890, AT4G13790, AT4G33800, AT4G34760, AT4G38860, AT59, AT5G02760, AT5G09340, AT5G37030, AT5G37430, AT5G37460, AT5G39370, AT5G58160, AT5G58340, AT5G61260, AT5G62210, AT5G66580, AUF1, BEE1, BGLU24, BGLU36, BRU6, CCR1,
CPK34, CYCT1;1, CYP702A3, DFL1, EDA11, EDA40, ELIP1, F3H, FADA, FLS1, FMO GS-OX3, FTM1, GA20OX1, GA2OX8, GH3.1, GH3.3, GH3.4, GolS2, GolS3, GTL1, HAT1, HAT2, HB1, HDK, HO3,
IAA1, IAA2, IAA6, ICL, IMPA-7, KAT5, LBD16, LBD18, LBD29, LEA, MAKR4, MAKR6, MES13, MLO7, MSRB6, MYB64, NAC077, NCED5, PBP1, PCR11, PFS2, PID, PRE1, PYL2, RING1B,
SAUR15, SAUR29, SAUR63, SAUR68, SHY2, SPPL5, STP9, UCN, UCNL, UMAMIT9, WAG2, WES1, WRKY42, WRKY62, ZAT11, ZFP2

Upregulated genes by 40min_Fold Change in auxin_trend207 (Table S2 PubmedID:14648238)

Gene list: PUFKY_40MIN_AUXIN_TREND207_UP
To increase our understanding of the mode of action of auxin, we analyzed auxin-induced changes in the Arabidopsis transcriptome with microarrays representing 20,426 Arabidopsis genes. Treatment of etiolated seedlings with low concentrations of the auxin, indole-3-acetic acid (IAA), decreased the expression levels of 23 genes, whereas it increased the expression levels of 47 genes within 20 min. After 40 min, the directional trend in genomic change was predominantly an increase in gene expression. Among the most rapidly induced changes are those in genes encoding transcription factors. Promoter regions of transiently induced genes contained DNA motifs that bind auxin response (ARFat) and silence element binding factors whereas genes induced by IAA during the entire experimental period contained MYC and ARFat DNA motifs at higher frequencies. Six structurally diverse auxins were analyzed to determine genes that are unique to a specific auxin, as well as a common set of genes that are rapidly regulated by all tested auxins, thus enabling the identification of shared DNA motifs. In addition to ARFat, analysis of promoter regions of genes induced by all six auxins revealed the presence of an abscisic-acid-responsive DC3 promoter-binding factor and low temperature responsive elements suggesting a possible role for abscisic acid in modulating auxin-induced responses
Authors: Liming Lai and Xijin Ge
Collection: Literature
